Relations of Homo sapiens SLC26A7 in Recon X, through Pathway Commons
Pathway Commons derived these pairs by rule from the database's reactions. Any PMIDs belong to those reactions, and may not test the pair.

SLC26A7 catalyses a step that follows the step catalysed by CA1 [PMID 7574487, 11101628, 11172051, 11676494, 12759755, 14600151]; CA12 [PMID 7574487, 11101628, 11172051, 11676494, 12759755, 14600151]; CA13 [PMID 7574487, 11101628, 11172051, 11676494, 12759755, 14600151]; CA2 [PMID 7574487, 11101628, 11172051, 11676494, 12759755, 14600151]; CA3 [PMID 7574487, 11101628, 11172051, 11676494, 12759755, 14600151]; CA4 [PMID 7574487, 11101628, 11172051, 11676494, 12759755, 14600151]; CA7 [PMID 7574487, 11101628, 11172051, 11676494, 12759755, 14600151]; CA9 [PMID 7574487, 11101628, 11172051, 11676494, 12759755, 14600151]; RRM1 [PMID 12759755, 14722772]; RRM2 [PMID 12759755, 14722772]; RRM2B [PMID 12759755, 14722772]; SLC11A2 [PMID 11076394, 11076396, 12759755, 14579113]; SLC13A3 [PMID 11076394, 11076396, 12759755, 14579113]; SLC13A4 [PMID 10535998, 12759755, 15607730]; SLC4A1 [PMID 1315307, 1321750, 1379744, 1664410, 1849271, 2155780 and 64 more]; SLC4A10 [PMID 12759755, 14722772]; SLC4A2 [PMID 1315307, 1321750, 1379744, 1664410, 1849271, 2155780 and 64 more]; SLC4A7 [PMID 10993873, 11875267, 12759755, 14722772]; SLC4A8 [PMID 12759755, 14722772]; SLC4A9 [PMID 11302728, 12027221, 12759755, 14722772]; SLC7A9 [PMID 11076394, 11076396, 12759755, 14579113]; SLCO1A2 [PMID 8787677, 9007731, 9334206, 12507753, 12759755]; SLCO1B1 [PMID 9007731, 9334206, 10358072, 12507753, 12759755]; SLCO1C1 [PMID 9007731, 9334206, 12507753, 12759755]; SLCO2A1 [PMID 8787677, 9334206, 12507753, 12759755].
SLC26A7 catalyses a step that follows the step catalysed by SLCO2B1 [PMID 9007731, 9334206, 12507753, 12759755]; SLCO3A1 [PMID 8787677, 9007731, 9334206, 12507753, 12759755]; SLCO4A1 [PMID 8787677, 9007731, 9334206, 12507753, 12759755].
SLC26A7 catalyses a step that precedes the step catalysed by PAPSS1 [PMID 11931637, 12716056, 12759755]; PAPSS2 [PMID 11931637, 12716056, 12759755]; RRM1 [PMID 12759755, 14722772]; RRM2 [PMID 12759755, 14722772]; RRM2B [PMID 12759755, 14722772]; SLC11A2 [PMID 11076394, 11076396, 12759755, 14579113]; SLC13A3 [PMID 11076394, 11076396, 12759755, 14579113]; SLC13A4 [PMID 10535998, 12759755, 15607730]; SLC25A10 [PMID 4441366, 12759755, 14598172]; SLC4A1 [PMID 1315307, 1321750, 1379744, 1664410, 1849271, 2155780 and 67 more]; SLC4A10 [PMID 12759755, 14722772]; SLC4A2 [PMID 1315307, 1321750, 1379744, 1664410, 1849271, 2155780 and 64 more]; SLC4A7 [PMID 10993873, 11875267, 12759755, 14722772]; SLC4A8 [PMID 12759755, 14722772]; SLC4A9 [PMID 11302728, 12027221, 12759755, 14722772]; SLC7A9 [PMID 11076394, 11076396, 12759755, 14579113]; SLCO1A2 [PMID 8787677, 9007731, 9334206, 12507753, 12759755]; SLCO1B1 [PMID 9007731, 9334206, 10358072, 12507753, 12759755]; SLCO1C1 [PMID 9007731, 9334206, 12507753, 12759755]; SLCO2A1 [PMID 8787677, 9334206, 12507753, 12759755]; SLCO2B1 [PMID 9007731, 9334206, 12507753, 12759755]; SLCO3A1 [PMID 8787677, 9007731, 9334206, 12507753, 12759755]; SLCO4A1 [PMID 8787677, 9007731, 9334206, 12507753, 12759755]; STS [PMID 1606923, 2969800, 10049998, 11886493, 12759755]; UROD [PMID 4424886, 4441366, 5099217, 8329439, 10585886, 12759755 and 1 more].
SLC26A7 controls transport of the chemical hydrogencarbonate [PMID 12759755]; sulfate [PMID 12759755].